Coenzyme A biosynthesis in Acinetobacter baumannii (strain SDF)

Class: Cofactor biosynthesis

Sub-pathway: CoA from (R)-pantothenate
Step 1 of 5: Type III pantothenate kinase, gene coaX (ABSDF2665), UniProt B0VU08, EC 2.7.1.33
  (R)-pantothenate + ATP = (R)-4'-phosphopantothenate + ADP + H(+) [RHEA:16373]
  Cofactors: NH4(+), K(+)
  Location: Cytoplasm
  Function: Catalyzes the phosphorylation of pantothenate (Pan), the first step in CoA biosynthesis.
  Evidence for the pathway: by sequence model
Step 4 of 5: Phosphopantetheine adenylyltransferase, gene coaD (ABSDF2584), UniProt B0VTH7, EC 2.7.7.3
  (R)-4'-phosphopantetheine + ATP + H(+) = 3'-dephospho-CoA + diphosphate [RHEA:19801]
  Cofactors: Mg(2+)
  Location: Cytoplasm
  Evidence for the pathway: by sequence model
